Reaction: 3 Malonyl-CoA + Hexanoyl-CoA <-> Unknown + 4 Coenzyme A + 3 CO2 (SABIO-RK)

Medicago sativa: naringenin-chalcone synthase (EC 2.3.1.74), CHS2 (P30074). Source: Expanding the biosynthetic repertoire of plant type III polyketide synthases by altering starter molecule specificity (PMID 11959984).
  Malonyl-CoA + Hexanoyl-CoA => Unknown + Coenzyme A + CO2; recombinant; pH 7, 25 °C; concentration(Malonyl-CoA) 0.0005 M, Km(Hexanoyl-CoA) 4.1e-06 M, kcat/Km(Hexanoyl-CoA) 1.024e+04 M^-1 s^-1, kcat 0.042 s^-1, concentration(Hexanoyl-CoA) 5e-07 to 0.00018 M
  Hexanoyl-CoA + Malonyl-CoA => CO2 + Unknown + Coenzyme A
  Malonyl-CoA + Hexanoyl-CoA => Unknown + CO2 + Coenzyme A
Ruta graveolens: acridone synthase (EC 2.3.1.159), ACS2 (Q9FSC0). Source: Expanding the biosynthetic repertoire of plant type III polyketide synthases by altering starter molecule specificity (PMID 11959984).
  Malonyl-CoA + Hexanoyl-CoA => CO2 + Unknown + Coenzyme A; recombinant; pH 7, 25 °C; concentration(Malonyl-CoA) 0.0005 M, concentration(Hexanoyl-CoA) 5e-07 to 0.00018 M, kcat 0.0265 s^-1, Km(Hexanoyl-CoA) 3.8e-06 M, kcat/Km(Hexanoyl-CoA) 6970 M^-1 s^-1